Reaction: (2E,4E)-2,4-dichloromuconate = cis-2-chloro-4-carboxymethylenebut-2-en-1,4-olide + chloride
Mass and charge balanced.
Compounds:
- (2E,4E)-2,4-dichloromuconate (MNXM2464; chebi:11438), C6H2Cl2O4, charge -2, SMILES O=C([O-])/C=C(Cl)\C=C(\Cl)C(=O)[O-]
- cis-2-chloro-4-carboxymethylenebut-2-en-1,4-olide (MNXM732937; chebi:57681), C6H2ClO4, charge -1, SMILES O=C([O-])/C=C1\C=C(Cl)C(=O)O1
- chloride (MNXM735978; chebi:17996), Cl, charge -1, SMILES [Cl-]

The same reaction in each source database:
- ModelSEED: 2,4-Dichloro-cis,cis-muconate = Cl- + trans-2-Chlorodienelactone

Names: R05393; dichloromuconate cycloisomerase
EC numbers: 5.5.1.11 (dichloromuconate cycloisomerase)
Source identifiers: ModelSEED rxn03694
MetaNetX MNXR149212
